galaxolide
Danio rerio, Comparative Toxicogenomics Database, MeSH C033119

Interactions in context:
- galaxolide binds to and results in decreased activity of ESRRGA protein (PMID 14998010)
